AndH, Short-chain dehydrogenase/reductase (MITE MITE0000360; uniprot A0A097ZPD4, genpept BAP81862.1)

Organism: Aspergillus stellatus
Cluster: anditomin (MIBiG BGC0002612)
Andilesin B originates from the spontaneous elimination of acetate from Acetylandilesin A (produced by AndG). AndH reduces Andilesin B to produce Andilesin C.

Reaction 1: reduction. Reduction of meroterpenoid intermediate andilesin B in the andilesin biosynthetic pathway.
  CC1(C)OC(=O)C=C[C@@]2(C)C1CC[C@@]13C[C@@]4(C)C=C5C(=O)OC[C@]51[C@@](C)(CC23)C4=O => CC1(C)OC(=O)C=C[C@@]2(C)C1CC[C@@]13C[C@@]4(C)C[C@H]5C(=O)OC[C@]51[C@@](C)(CC23)C4=O (Conversion of andilesin B to andilesin C.) [intermediate]
  reaction SMARTS: [#6@@]123/[#6]/[#6@@]4(-[#6])-[#6]=[#6@]5\[#6](=[#8])-[#8]-[#6]\[#6@@]-1-5-[#6@](\[#6])(-[#6]-4=[#8])-[#6]-[#6]-2-[#6@]1(/[#6])-[#6](-[#6@@](-[#8]-[#6](=[#8])-[#6]=[#6]-1)(\[#6])/[#6])-[#6]-[#6]-3>>[#6@@]123/[#6]/[#6@@]4(-[#6])-[#6]-[#6@@]5\[#6](=[#8])-[#8]-[#6]\[#6@@]-1-5-[#6@](\[#6])(-[#6]-4=[#8])-[#6]-[#6]-2-[#6@]1(/[#6])-[#6](-[#6@@](-[#8]-[#6](=[#8])-[#6]=[#6]-1)(\[#6])/[#6])-[#6]-[#6]-3
  evidence: Heterologous expression; doi:10.1021/ja508127q

References: doi:10.1021/ja508127q